Pathway figure: Model schema for the phosphorylation of CRMP-2 by Rho kinase, Cdk5, and GSK-3B
Paper: Phosphorylation by Rho Kinase Regulates CRMP-2 Activity in Growth Cones. Nariko Arimura, et al. Mol Cell Biol. 2005 Nov;25(22):9973-9984. PMC1280267, F7
Text mining of the figure suggests these Mus musculus genes: Sema3a, Fyn, Rho, Cdk5, Numb

Caption: Model schema for the phosphorylation of CRMP-2 by Rho kinase, Cdk5, and GSK-3β. Sema3A is thought to activate Cdk5 and GSK-3β. These activations cause phosphorylation at Ser-522, Ser-518, and Thr-514. Ephrin-A5 stimulation activates the Rho/Rho kinase signaling pathway and subsequently induces the phosphorylation of CRMP-2 at Thr-555 by Rho kinase. The binding activity of CRMP-2 to tubulin is decreased by the phosphorylation by Cdk5, GSK-3β, and Rho kinase. Nonphosphorylated CRMP-2 binds to tubulin heterodimers to promote microtubule assembly or Numb-mediated endocytosis, thereby enhancing axon elongation and branching. In contrast, the phosphorylated form cannot associate with interacting molecules and loses the positive effect on axon elongation, thereby causing arrest of axon growth and growth cone collapse.
